4'-Hydroxywogonin suppresses lipopolysaccharide-induced inflammatory responses in RAW 264.7 macrophages and acute lung injury mice
4'-Hydroxywogonin suppresses lipopolysaccharide-induced inflammatory responses in RAW 264.7 macrophages and acute lung injury mice. Chao Fan, et al. PLoS One. 2017;12(8):e0181191. PMC5549707, F8

4'-HW exerts its anti-inflammatory activity on RAW 264.7 macrophages by inhibiting ROS production, TAK1/IKK/NF-κB signaling pathway and reducing the phosphorylation of NF-κB, MAPKs and PI3/Akt signaling pathways.

Possible Homo sapiens genes, matched automatically to the figure's text: TIRAP, MYD88, TRAF6, TAB1
Possible Mus musculus genes, matched automatically to the figure's text: Tirap, Myd88, Traf6, Tab1
